CYSLTR1: innate immunity interactions
Curated in InnateDB. Organism: Homo sapiens.

- EGR1 interacts with CYSLTR1 (physical association; CYSLTR1 dna). chromatin immunoprecipitation assay, prostate cancer cell line, PMID 19032775